Automatic matches of the figure's words to Homo sapiens gene names (unchecked): SLC19A1, MTR, MTHFR, CBS

Caption: Figure 1. Overview of one-carbon metabolism, transsulfuration pathway, and glutathione influx/efflux. Folate is delivered into the cell via a receptor-mediated [folate receptor alpha (FRα), beta (FRβ) or gamma (FRγ)] or carrier-mediated [solute carrier family 19, member 1 (SLC19A1), also known as RFC1] transport mechanism and is subsequently reduced to dihydrofolate (DHF) and tetrahydrofolate (THF), which then enters the one-carbon metabolic pathway. THF picks up a methyl group from serine and is converted to 5-methyl THF (5mTHF). The methyl group of 5mTHF can be transferred to Hcys via methionine synthetase (MTR), generating methionine (Met) and THF. Met is activated to form S-adenosylmethionine (SAM), which serves as the methyl donor for the methylation of CpG dinucleotides and many other substrates, yielding the methylated product and S-adenosylhomocysteine (SAH), which is hydrolyzed to regenerate Hcys. Hcys can be used to regenerate Met or be directed through the transsulfuration pathway via cystathionine-β-synthase (CBS). Glutathione (GSH), a product of the transsulfuration pathway, is a tripeptide comprised of glutamate (Glu), cysteine (Cys) and glycine (Gly). As the primary endogenous antioxidant, GSH donates an electron to reactive oxygen species (e.g., H2O2) with the enzyme glutathione peroxidase (GPx) and quickly reacts with another free radical GSH to form glutathione disulfide (GSSG). GSH can be regenerated from GSSG in a reaction catalyzed by glutathione reductase (GR). Under conditions of oxidative stress, CBS activity is upregulated to direct Hcys flux through the transsulfuration pathway for GSH production. Excess intracellular Hcys can also be exported extracellularly. GSH can be exported out of the cell and catabolized via the cell membrane enzyme γ-glutamyltransferase (GGT). GGT transfers the γ-glutamyl group to an amino acid, producing cysteinylglycine (Cys-Gly), which can be broken down to Cys and Gly via dipeptidase (DP). Cys is unstable extracellularly and rapidly oxidizes to cystine (CySS). The xC− antiporter can import CySS using a transmembrane Glu gradient, and the b0+ system can directly import CySS, which can be converted back to Cys to maintain the intracellular Cys pool.
Paper: Blood glutathione redox status and global methylation of peripheral blood mononuclear cell DNA in Bangladeshi adults. Megan M. Niedzwiecki, et al. Epigenetics. 2013 Jul 1;8(7):730-738. PMC3781192, F1
Pathway figure: Blood glutathione redox status and global methylation of peripheral blood mononuclear cell DNA in Bangladeshi adults
